# caffeate:CoA ligase (AMP-forming)
KEGG reaction R01943
Also called: 3,4-dihydroxy-trans-cinnamate:CoA ligase (AMP-forming)

[Equation]
ATP + Caffeate + CoA <=> AMP + Diphosphate + Caffeoyl-CoA

[Compounds]
ATP (C00002, C10H16N5O13P3)
CoA (C00010, C21H36N7O16P3S)
Diphosphate (C00013, H4P2O7)
AMP (C00020, C10H14N5O7P)
Caffeoyl-CoA (C00323, C30H42N7O19P3S)
Caffeate (C01197, C9H8O4)

[Substrate-product pairs]
CoA / Caffeoyl-CoA (RC00004)
Caffeoyl-CoA / Caffeate (RC00131)

[Pathways]
Phenylpropanoid biosynthesis (map00940)
Metabolic pathways (map01100)
Biosynthesis of secondary metabolites (map01110)

[Enzymes]
4-coumarate---CoA ligase (EC 6.2.1.12)

[Orthologs]
4-coumarate--CoA ligase (K01904): Arabidopsis 4CL1, ACOS5, 4CL3, 4CL5, 4CL2, AT4G05160, AT4G19010, AT5G63380

[Cross-references]
RHEA: 36302
